EC 2.4.1.144: beta-1,4-mannosyl-glycoprotein 4-beta-N-acetylglucosaminyltransferase (BRENDA) (part 3 of 4)
Reaction: UDP-N-acetyl-D-glucosamine + beta-D-mannosyl-R = UDP + 4-(N-acetyl-beta-D-glucosaminyl)-beta-D-mannosyl-R

Gu, J.; Taniguchi, N. Potential of N-glycan in cell adhesion and migration as either a positive or negative regulator (2008), Cell Adh. Migr., 2, 243-245.
Organisms: Homo sapiens
Substrates and products: UDP-D-glucose + N-acetyl-beta-D-glucosaminyl-1,2-alpha-D-mannosyl-1,3-(N-acetyl-beta-D-glucosaminyl-1,2-alpha-D-mannosyl-1,6)-beta-D-mannosyl-1,4-N-acetyl-beta-D-glucosaminyl-R -> UDP + N-acetyl-beta-D-glucosaminyl-1,2-alpha-D-mannosyl-1,3-(N-acetyl-beta-D-glucosaminyl-1,2-alpha-D-mannosyl-1,6)-(beta-D-glucosyl-1,4)-beta-D-mannosyl-1,4-N-acetyl-beta-D-glucosaminyl-R
Function: physiological function (integrins are modified by GnT-III, which inhibits cell migration and cancer metastasis. Overexpression of GnT-III results in an inhibition of alpha5beta1 integrin-mediated cell spreading and migration, and the phosphorylation of the focal adhesion kinase. Overexpression of GnT-III in highly metastatic melanoma cells reduces beta1, six branching in cell-surface N-glycans and increases bisected N-glycans. GnT-III is an antagonistic of GnT-V, contributing to the suppression of cancer metastasis, overexpression of GnT-III inhibits GnT-V-induced cell migration. Overexpression of GnT-III slows E-cadherin turnover, resulting in increased E-cadherin expression on the surface of B16 melanoma cells)
Expression: up-regulated (E-cadherin-mediated cell-cell interaction upregulates GnT-III expression, suggesting that regulation of GnT-III and E-cadherin expression may exist as a positive feedback loop)
Names used: GnT-III; N-acetylglucosaminyltransferase III

Okada, T.; Ihara, H.; Ito, R.; Taniguchi, N.; Ikeda, Y. Bidirectional N-acetylglucosamine transfer mediated by beta-1,4-N-acetylglucosaminyltransferase III (2009), Glycobiology, 19, 368-374.
Organisms: Rattus norvegicus
Substrates and products: UDP + N-acetyl-beta-D-glucosaminyl-1,2-alpha-D-mannosyl-1,3-(N-acetyl-beta-D-glucosaminyl-1,2-alpha-D-mannosyl-1,6)-(beta-D-glucosyl-1,4)-beta-D-mannosyl-1,4-N-acetyl-beta-D-glucosaminyl-R <=> UDP-D-glucose + N-acetyl-beta-D-glucosaminyl-1,2-alpha-D-mannosyl-1,3-(N-acetyl-beta-D-glucosaminyl-1,2-alpha-D-mannosyl-1,6)-beta-D-mannosyl-1,4-N-acetyl-beta-D-glucosaminyl-R (GnT-III catalyzes the removal of the bisecting GlcNAc from the bisected oligosaccharide, producing the corresponding nonbisected sugar chain)
Cloning: Sf21 cells infected with recombinant baculovirus encoding GnT-III
Purification: by nickel-chelating affinity chromatography
Names used: beta-1,4-N-acetylglucosaminyltransferase III; GnT-III

Pinho, S.S.; Reis, C.A.; Paredes, J.; Magalhaes, A.M.; Ferreira, A.C.; Figueiredo, J.; Xiaogang, W.; Carneiro, F.; Gaertner, F.; Seruca, R. The role of N-acetylglucosaminyltransferase III and V in the post-transcriptional modifications of E-cadherin (2009), Hum. Mol. Genet., 18, 2599-2608.
Organisms: Homo sapiens
Function: malfunction (knockdown of GnT-III by siRNA causes no alteration in expression levels of E-cadherin mRNA and protein, but induces alterations on E-cadherin cellular localization in MCF-7/AZ cells. GnT-III knockdown cells reveal a membrane de-localization of E-cadherin leading to its cytoplasmic accumulation and cause modifications of E-cadherin N-glycans catalyzed by GnT-III and GnT-V); physiological function (metastasis suppressor)
Expression: down-regulated (GnT-III knockdown in MCF-7/AZ cells through siRNA); down-regulated (knockdown of GnT-III, de-localization of E-cadherin and cytoplasmic accumulation, modification of N-glycosylation in E-cadherin); up-regulated (increase of enzyme expression by wild-type E-cadherin); up-regulated (wild-type E-cadherin regulates MGAT3 gene transcription resulting in increased GnT-III expression. GnT-III mRNA transcription levels in MDA-MB-435 cells transfected with E-cadherin wild-type are ca. 2fold higher than those in MDA-MB-435 mock cells)
Source tissue: MCF-7 cell; MDA-MB-435 cell; MCF-7/AZ cell
Names used: GnT-III; MGAT3; N-acetylglucosaminyltransferase III

Kariya, Y.; Kato, R.; Itoh, S.; Fukuda, T.; Shibukawa, Y.; Sanzen, N.; Sekiguchi, K.; Wada, Y.; Kawasaki, N.; Gu, J. N-Glycosylation of laminin-332 regulates its biological functions. A novel function of the bisecting GlcNAc (2008), J. Biol. Chem., 283, 33036-33045.
Organisms: Homo sapiens
Substrates and products: N-glycosylation of laminin-332, GnT-III down-regulates activities of laminin-332
Function: physiological function (all subunits of laminin-332 are modified by GnT-III, introduction of GnT-III inhibits GnT-V products)
Cloning: GnT-III overexpressed in MKN45 cells
Names used: GnT-III; N-acetylglucosaminyltransferase III

Sato, Y.; Isaji, T.; Tajiri, M.; Yoshida-Yamamoto, S.; Yoshinaka, T.; Somehara, T.; Fukuda, T.; Wada, Y.; Gu, J. An N-glycosylation site on the beta-propeller domain of the integrin alpha5 subunit plays key roles in both its function and site-specific modification by beta1,4-N-acetylglucosaminyltransferase III (2009), J. Biol. Chem., 284, 11873-11881.
Organisms: Homo sapiens
Substrates and products: GnT-III selectively modifies N-glycosylation site-4 on the integrin alpha5 subunit (S-3,4,5), which down-regulates its biological functions
Function: physiological function (introduction of GnT-III suppresses additional processing and branching formation of N-glycans catalyzed by other endogenous glycosyltransferases, such as GnT-V and GnT-IV. Cell adhesion on fibronectin is down-regulated in GnT-III transfectants compared with mock and GnT-V transfectants. Overexpression of GnT-III significantly inhibits cell migration on fibronectin. GnT-III significantly down-regulates cell spreading on fibronectin in wild-type transfectants, whereas the deletion of site-4 abolishes the suppression of cell spread induced by GnT-III in D-4 transfectants)
Source tissue: HeLa cell
Cloning: amplified for cloning into pENTR-D-Topo vector, cloned gene inserted into the virus expression vector, pBABE-puro. GnT-III and GnT-V constructs transfected into Phoenix-Ampho cells
Names used: beta1,4-N-acetylglucosaminyltransferase III; GnT-III

Karg, S.R.; Frey, A.D.; Kallio, P.T. Reduction of N-linked xylose and fucose by expression of rat beta1,4-N-acetylglucosaminyltransferase III in tobacco BY-2 cells depends on Golgi enzyme localization domain and genetic elements used for expression (2010), J. Biotechnol., 146, 54-65.
Organisms: Rattus norvegicus
Substrates and products: expression of GnTIII leads to a high proportion of N-glycans of the complex type, modified with the bisecting GlcNAc (median value 37%, q1, 33%, q3, 39%) and a strong reduction of paucimannosidic type N-glycans (median value 2%, q1, 1%, q3.2%) that are abundant in secreted proteins of tobacco BY-2 cells. Native GnTIII expression, the coexpression of Arabidopsis thaliana ManII leads to an increase in the proportion of complex bisected N-glycan structures, whereas the expression of native human ManII does not significantly increase these structures. In the case of chimeric GnTIIIA.th. and chimeric ManIIA.th. expression, reduction in hybrid bisected structures. No viable cultures expressing GnTIIIA.th. and A. thaliana ManII. Plant-specific core fucosylation and xylosylation can be greatly reduced, with up to 59% of N-glycans on endogenous secreted protein lacking the plant-specific modifications
Function: physiological function (levels of fucosylation (79%, median value 80%, q1, 78%, q3, 82%) and xylosylation (94, median value 94%, q1, 93%, q3, 95%) are not significantly reduced in cells expressing GnTIII under the control of the CaMV 35S promoter compared to the levels observed in wild-type cells. Expression of GnTIII under the control of the UAS123mas promoter reduces fucosylation, but not xylosylation)
Cloning: construction of genes for expression of native rat GnTIII, human ManII, Arabidopsis thaliana ManII and for the expression of the catalytic domains of rat GnTIII and human ManII fused to the N-terminal region of Arabidopsis thaliana ManII. Binary plasmids for high-level expression of rat GnTIII (pAX67), chimeric rat GnTIIIA.th. (replaced native localization domain with the cytoplasmic tail, transmembrane, and stem region of Arabidopsis thaliana mannosidase II) (pAX70), co-expression of rat GnTIII together with human ManII (pAX73) or Arabidopsis thaliana ManII (pAX100), co-expression of GnTIIIA.th. together with ManIIA.th. (pAX74), and co-expression of GnTIIIA.th. and Arabidopsis thaliana ManII (pAX101). Expression of the transgenes is driven by a chimeric promoter assembled from regulatory elements from mannopine and octopine synthase genes. Expression cassettes comprising the CaMV 35S promoter, GnTIII or ManII and the nos pA, being pSK103 (ManII), pSK124 (ManII-Arabidopsis thaliana), pAX63 (GnTIII-Arabidopsis thaliana) and pAX68 (GnTIII) serve as starting point for further expression constructs. The cassette comprising the CaMV 35 promoter, plant relocalized GnTIII and polyadenylation signal is excised from pAX68 using SbfI, EcoRI and inserted into pAX36 generating pAX90. The construct comprising the rat GnTIII obtained by replacing the XbaI, AflII fragment from pAX90 with the fragment isolated from pAX63, generating pAX91. Mutated fragment from pCLF40 inserted into pAX69 using AvaI, StuI, generating pAX104. The binary expression plasmids for inactive GnTIII and GnTIIIA.th. under the control of the UAS123mas promoter generated by replacing the StuI, EcoRI fragment from pAX104 with that in pAX67 (generating pAX105) and pAX70 (generating pAX106), respectively. The mutated fragment from pCLF40 inserted into pAX91 using Eam1105I, StuI, generating the expression plasmid for inactive GnTIII under the control of the CaMV 35S promoter (pAX108). The exchange of the fragment containing the Arabidopsis thaliana Golgi localization domain from pAX90 in pAX108 using SbfI, StuI yields an expression plasmid for inactive GnTIIIA.th. under the control of the CaMV 35S promoter. Plasmids transferred into Agrobacterium tumefaciens LBA4404 for transformation into tobacco BY-2 cells
Names used: beta1,4-N-acetylglucosaminyltransferase III; GnT-III

Gu, J.; Sato, Y.; Kariya, Y.; Isaji, T.; Taniguchi, N.; Fukuda, T. A mutual regulation between cell-cell adhesion and N-glycosylation: implication of the bisecting GlcNAc for biological functions (2009), J. Proteome Res., 8, 431-435.
Organisms: Homo sapiens, Mus musculus
Substrates and products: UDP-D-glucose + (N-acetyl-beta-D-glucosaminyl-1,2-alpha-D-mannosyl-1,3)-(N-acetyl-beta-D-glucosaminyl-1,2-alpha-D-mannosyl-1,6)-beta-D-mannosyl-1,4-N-acetyl-beta-D-glucosaminyl-R -> UDP + N-acetyl-beta-D-glucosaminyl-1,2-alpha-D-mannosyl-1,3-(N-acetyl-beta-D-glucosaminyl-1,2-alpha-D-mannosyl-1,6)-(beta-D-glucosyl-1,4)-beta-D-mannosyl-1,4-N-acetyl-beta-D-glucosaminyl-R [Homo sapiens]
Function: physiological function (GnT-III is an antagonistic of GnT-V, thereby contributing to the suppression of cancer metastasis. Modification of the alpha3 subunit by GnT-III supersedes modification by GnT-V. Overexpression of GnT-III in highly metastatic melanoma cells reduces beta1,6 GlcNAc branching in cell-surface N-glycans and increases bisected N-glycans, which results in an enhancement of cell-cell adhesion due to prolonged turnover of E-cadherin on the cell surface. Overexpression of GnT-III significantly reduces the ability of epithelial growth factor receptor to bind to its receptor, reduces epithelial growth factor receptor autophosphorylation, and subsequently blocks epithelial growth factor receptor-mediated Erk phosphorylation in U373 MG glioma cells and in PC12 cells. GnT-III also inhibits the formation of the alpha-Gal epitope, which is a major xenotransplantation antigen that is problematic in swine-to-human organ transplantation. GnT-III affects antibody-dependent cellular cytotoxicity activity. Transgenic mice, in which GnT-III is expressed specifically in the liver by use of a serum amyloid P component gene promoter, exhibits fatty liver. Ectopic expression of GnT-III disrupts the function of apolipoprotein B, resulting in abnormal lipid accumulation) [Homo sapiens]; physiological function (GnT-III-deficient mice are viable and reproduce normally, thus GnT-III and the bisected N-glycans may not be essential for normal development) [Mus musculus]
Expression: down-regulated (downregulation of GnT-III expression in MDA-MB-231 cells, an E-cadherin-deficient cell line, the MDCK cell, in which GnTIII expression is undetectable, and fibroblasts, which lack E-cadherin) [Homo sapiens]; up-regulated (significant up-regulation of GnT-III expression in epithelial cells that express basal levels of E-cadherin and GnT-III. Expression levels of GnT-III and its products, the bisected N-glycans, are up-regulated by cell-cell interaction via the E-cadherin-catenin-actin complex. GnT-III expression is significantly up-regulated in cells cultured under dense conditions. Modest increase in GnT-III expression under dense culture conditions in alpha-catenin-deficient DLD-1 cells as well as in E-cadherin-deficient MDA-MB-231 cells. Mutual regulation of GnT-III expression and E-cadherin-mediated cell-cell interaction exists as a positive-feedback loop) [Homo sapiens]
Cloning: expressed in transgenic mice [Homo sapiens]
Names used: GnT-III [Mus musculus, Homo sapiens]; N-acetylglucosaminyltransferase III [Mus musculus, Homo sapiens]

Pinho, S.S.; Figueiredo, J.; Cabral, J.; Carvalho, S.; Dourado, J.; Magalhaes, A.; Gaertner, F.; Mendonca, A.M.; Isaji, T.; Gu, J.; Carneiro, F.; Seruca, R.; Taniguchi, N.; Reis, C.A. E-cadherin and adherens-junctions stability in gastric carcinoma: Functional implications of glycosyltransferases involving N-glycan branching biosynthesis, N-acetylglucosaminyltransferases III and V (2012), Biochim. Biophys. Acta, 1830, 2690-2700.
Organisms: Homo sapiens
Protein: MGAT3 (Q09327) (MGAT3 (Q09327): gene MGAT3)
Natural substrates and products: UDP-N-acetyl-D-glucosamine + beta-D-mannosyl-R -> UDP + 4-(N-acetyl-beta-D-glucosaminyl)-beta-D-mannosyl-R
Function: metabolism (existence of a bi-directional cross-talk between E-cadherin and two major N-glycan processing enzymes, N-acetylglucosaminyltransferase-III or -V (GnT-III or GnT-V). Molecular mechanisms underlying E-cadherin regulation in gastric cancer, overview); GnT-III overexpression does not affect cell morphology; physiological function (the enzyme induces a stabilizing effect on E-cadherin at the cell membrane by inducing a delay in the turnover rate of the protein, contributing for the formation of stable and functional adherens-junctions, and further preventing clathrin-dependent E-cadherin endocytosis. The enzyme plays a role on E-cadherin-mediated tumor suppression); physiological function (GnT-III induced a stabilizing effect on E-cadherin at the cell membrane by inducing a delay in the turnover rate of the protein, contributing for the formation of stable and functional adherens-junctions, and further preventing clathrin-dependent E-cadherin endocytosis. Role of GnT-III on E-cadherin-mediated tumor suppression. GnT-III catalyzes the formation of a bisecting GlcNAc structure in N-glycans and is a metastases suppressor. E-cadherin is specifically modified with bisecting GlcNAc or beta1,6 GlcNAc branched structures)
Source tissue: epithelium; gastric carcinoma cell; MKN-45 cell
Variants: GnT-III overexpression does not affect cell morphology. Gastric cells overexpressing GnT-III appears to exhibit a more focused immunolocalization at cell-cell borders than control cells. In GnT-III transfected cells there is a well-localized continuous staining of E-cadherin at the cell membrane that correlates with F-actin staining, suggesting co-localization, GnT-III overexpression prevents clathrin-dependent E-cadherin endocytosis, phenotype, overview
Cloning: gene MGAT3, quantitative real-time PCR enzyme expression analysis
Names used: GnT-III; N-acetylglucosaminyltransferase III; N-acetylglucosaminyltransferase-III

Okada, T.; Ihara, H.; Ito, R.; Nakano, M.; Matsumoto, K.; Yamaguchi, Y.; Taniguchi, N.; Ikeda, Y. N-Glycosylation engineering of lepidopteran insect cells by the introduction of the beta1,4-N-acetylglucosaminyltransferase III gene (2010), Glycobiology, 20, 1147-1159.
Organisms: Rattus norvegicus
Variants: D321A (inactive)
Cloning: expressed in Spodoptera frugiperda Sf21 cells
Names used: beta1,4-N-acetylglucosaminyltransferase III; GnT-III

Xu, Q.; Akama, R.; Isaji, T.; Lu, Y.; Hashimoto, H.; Kariya, Y.; Fukuda, T.; Du, Y.; Gu, J. Wnt/beta-catenin signaling down-regulates N-acetylglucosaminyltransferase III expression: the implications of two mutually exclusive pathways for regulation (2011), J. Biol. Chem., 286, 4310-4318.
Organisms: Homo sapiens
Substrates and products: UDP-N-acetyl-D-glucosamine + GlcNAcbeta(1->2)Manalpha(1->6)(GlcNAcbeta(1->2)Manbeta(1->3)Manbeta(1->4)GlcNAcbeta(1->4)GlcNAc-NH(CH2)4NH(2-pyridyl) -> ?
Expression: down-regulated (stimulation of the Wnt signaling pathway by the addition of exogenous Wnt3a or SB415286 consistently and significantly inhibits enzyme expression); up-regulated (shRNA knockdown of beta-catenin results in a dramatic increase in enzyme expression)
Source tissue: DLD-1/alpha-cat cell
Names used: GnT-III; N-acetylglucosaminyltransferase III

Xu, Q.; Isaji, T.; Lu, Y.; Gu, W.; Kondo, M.; Fukuda, T.; Du, Y.; Gu, J. Roles of N-acetylglucosaminyltransferase III in epithelial-to-mesenchymal transition induced by transforming growth factor beta1 (TGF-beta1) in epithelial cell lines (2012), J. Biol. Chem., 287, 16563-16574.
Organisms: Homo sapiens, Mus musculus
Substrates and products: UDP-N-acetyl-D-glucosamine + GlcNAcbeta(1->2)Manalpha(1->6)(GlcNAcbeta(1->2)Manbeta(1->3)Manbeta(1->4)GlcNAcbeta(1->4)GlcNAc-NH(CH2)4NH(2-pyridyl) -> ? [Mus musculus, Homo sapiens]
Function: physiological function (the enzyme plays an important role in the suppression of cancer metastasis. The enzyme influences epithelial-to-mesenchymal transition-like changes through not only prolongation of E-cadherin turnover but also suppression of beta-catenin-p-Smad complex formation. The enzyme plays important roles in transforming growth factor-beta-induced epithelial-to-mesenchymal transition-like changes. The enzyme does not significantly affect the expression of E-cadherin mRNA) [Mus musculus, Homo sapiens]
Expression: down-regulated (the expression levels of GnT-III are suppressed about 25fold in transforming growth factor-beta-treated cells (5 ng/ml)) [Mus musculus, Homo sapiens]
Source tissue: GE-11 cell [Mus musculus]; MCF-10A cell [Homo sapiens]
Subunits: x * 52000, two major bands migrate at 62000 and 52000 Da, SDS-PAGE [Mus musculus, Homo sapiens]; x * 62000, two major bands migrate at 62000 and 52000 Da, SDS-PAGE [Mus musculus, Homo sapiens]
Molecular weight: 52000 Da (x * 52000, two major bands migrate at 62000 and 52000 Da, SDS-PAGE) [Mus musculus, Homo sapiens]; 62000 Da (x * 62000, two major bands migrate at 62000 and 52000 Da, SDS-PAGE) [Mus musculus, Homo sapiens]
Names used: GnT-III [Mus musculus, Homo sapiens]; N-acetylglucosaminyltransferase III [Mus musculus, Homo sapiens]

Reinke, S.; Bayer, M.; Berger, M.; Blanchard, V.; Hinderlich, S. Analysis of cell surface N-glycosylation of the human embryonic kidney 293T cell line (2011), J. Carbohydr. Chem., 30, 218-232.
Organisms: Homo sapiens
Substrates and products: the enzyme introduces a N-acetylglucosamine in a beta1,4-linkage to the mannose residue located at the base of the trimannosyl core (bisecting N-acetylglucosamine) in N-glycans
Source tissue: HEK-293T cell
Names used: GnT-III; N-acetylglucosaminyltransferase-III

Pinho, S.S.; Oliveira, P.; Cabral, J.; Carvalho, S.; Huntsman, D.; Gaertner, F.; Seruca, R.; Reis, C.A.; Oliveira, C. Loss and recovery of Mgat3 and GnT-III mediated E-cadherin N-glycosylation is a mechanism involved in epithelial-mesenchymal-epithelial transitions (2012), PLoS ONE, 7, e33191.
Organisms: Homo sapiens
Substrates and products: the enzyme catalyzes the transfer of N-acetylglucosamine in a beta1,4 linkage to mannose on N-glycans forming a bisecting N-acetylglucosamine structure
Function: metabolism (N-acetylglucosaminyltransferase-III-mediated glycosylation, specifically on E-cadherin, is a major component of the Epithelial-Mesenchymal-Transition /Mesenchymal-Epithelial-Transition mechanism signature)
Expression: down-regulated (during epithelial-mesenchymal-transition, enzyme expression is dramatically decreased and later recoveres when cells return to an epithelial-like phenotype)
Names used: GnT-III; MGAT3; N-acetylglucosaminyltransferase-III

Bubka, M.; Link-Lenczowski, P.; Janik, M.; Pochec, E.; Litynska, A. Overexpression of N-acetylglucosaminyltransferases III and V in human melanoma cells. Implications for MCAM N-glycosylation (2014), Biochimie, 103, 37-49.
Organisms: Homo sapiens
Protein: MGAT3 (Q09327)
Natural substrates and products: the MCAM glycoprotein, which is a biomarker of cutaneous melanoma, as a potential target for overexpressed glycosyltransferases; UDP-N-acetyl-D-glucosamine + beta-D-mannosyl-R -> UDP + 4-(N-acetyl-beta-D-glucosaminyl)-beta-D-mannosyl-R
Metals and ions: Mn2+ (required)
Function: physiological function (N-acetylglucosaminyltransferase III is involved in formation of beta1,4 linkage between GlcNAc and beta-mannose residue within the core of oligosaccharide. The resulting bisected N-glycan acquires a characteristic conformation that renders inaccessibility to many other enzymes participating in biosynthetic pathways of hybrid and complex multiantennary N-glycans as well as to lectins)
Localisation: Golgi apparatus
Source tissue: melanoma cell
pH optimum: 6 (assay at)
Temperature optimum: 30 °C (assay at)
Cloning: gene MGAT3, real-time RT-PCR enzyme expression analysis, establishing of human melanoma cell line WM-266-4 with induced stable overexpression of GnT-III, the cells show increased amounts of bisected and beta1-6 branched N-glycans on melanoma cell adhesion molecule MCAM/MUC18, but do not display significant differences in viability and capabilities to migrate through an endothelial layer, coexpression with MGAT5 gene, EC 2.4.1.155
Names used: GnT-III; Golgi beta-1,4-mannosyl-glycoprotein 4-beta-N-acetylglucosaminyltransferase III

Hanashima, S.; Korekane, H.; Taniguchi, N.; Yamaguchi, Y. Synthesis of N-glycan units for assessment of substrate structural requirements of N-acetylglucosaminyltransferase III (2014), Bioorg. Med. Chem. Lett., 24, 4533-4537.
Organisms: Homo sapiens
Protein: MGAT3 (Q09327)
Natural substrates and products: N-acetylglucosaminyltransferase III is a glycosyltransferase which produces bisected N-glycans by transferring GlcNAc to the 4-position of core mannose
Substrates and products: UDP-N-acetyl-D-glucosamine + GnGnbi-PA -> UDP + 4-(N-acetyl-beta-D-glucosaminyl)-GnGnbi-PA (the bi-branched N-glycan carrying a pyridylamino (PA) group at the reducing terminus (GnGnbi-PA) serves as a typical acceptor substrate and UDP-GlcNAc as a donor substrate)
Inhibitors (-): methyl 3,6-di-O-(2-deoxy-2-acetamide-beta-D-glucopyranosyl-2-O-alpha-D-mannopyranosyl)-4-O-(2-deoxy-2-acetamide-beta-D-glucopyranosyl)-alpha-D-mannopyranoside; methyl 3,6-di-O-(2-deoxy-2-acetamide-beta-D-glucopyranosyl-2-O-alpha-D-mannopyranosyl)-alpha-D-mannopyranoside; methyl 3,6-di-O-(alpha-D-mannopyranosyl)-4-O-(2-deoxy-2-acetamide-beta-D-glucopyranosyl)-alpha-D-mannopyranoside; methyl 3,6-di-O-(alpha-D-mannopyranosyl)-alpha-D-mannopyranoside; systematic synthesis of four N-glycan units, the branching parts of the bisected and non-bisected N-glycans, from a common core trimannose, giving bisected tetra- and hexasaccharides as well as non-bisected tri- and pentasaccharides, and evaluation as enzyme inhibitors, overview. The competitive GnT-III inhibition assay using the synthetic substrates reveals a vital role for the Manbeta(1-4)GlcNAc moiety, GlcNAc at the alpha1,3-branch is also involved in the interaction. Competitive inhibition, overview
Ki: 1.2 mM for methyl 3,6-di-O-(alpha-D-mannopyranosyl)-4-O-(2-deoxy-2-acetamide-beta-D-glucopyranosyl)-alpha-D-mannopyranoside (pH and temperature not specified in the publication, versus GnGnbi-PA); 1.4 mM for methyl 3,6-di-O-(alpha-D-mannopyranosyl)-4-O-(2-deoxy-2-acetamide-beta-D-glucopyranosyl)-alpha-D-mannopyranoside (pH and temperature not specified in the publication, versus UDP-N-acetyl-D-glucosamine); 1.5 mM for methyl 3,6-di-O-(2-deoxy-2-acetamide-beta-D-glucopyranosyl-2-O-alpha-D-mannopyranosyl)-4-O-(2-deoxy-2-acetamide-beta-D-glucopyranosyl)-alpha-D-mannopyranoside (pH and temperature not specified in the publication, versus UDP-N-acetyl-D-glucosamine); 14 mM for methyl 3,6-di-O-(2-deoxy-2-acetamide-beta-D-glucopyranosyl-2-O-alpha-D-mannopyranosyl)-4-O-(2-deoxy-2-acetamide-beta-D-glucopyranosyl)-alpha-D-mannopyranoside (pH and temperature not specified in the publication, versus GnGnbi-PA)
Function: physiological function (N-acetylglucosaminyltransferase III is a glycosyltransferase which produces bisected N-glycans by transferring GlcNAc to the 4-position of core mannose. Bisected N-glycans are involved in physiological and pathological processes through the functional regulation of their carrier proteins)
Names used: GnT-III; N-acetylglucosaminyltransferase III

Lu, J.; Isaji, T.; Im, S.; Fukuda, T.; Kameyama, A.; Gu, J. Expression of N-acetylglucosaminyltransferase III suppresses alpha2,3-sialylation, and its distinctive functions in cell migration are attributed to alpha2,6-sialylation levels (2016), J. Biol. Chem., 291, 5708-5720.
Organisms: Homo sapiens
Protein: MGAT3 (Q09327)
Function: metabolism (interplay between GnT-III and sialyltransferases in the expression of their enzymatic products and also their functions in tumor metastasis. Interplay between GnT-III and ST6GAL1 in regulating cell migration); physiological function (N-acetylglucosaminyltransferase III catalyzes the addition of the bisecting GlcNAc branch on N-glycans, and is a metastasis suppressor with an important role of GnT-III in N-glycan biosynthesis and tumor cell behaviours. Increased expression of GnT-III in human hepatomas, glioma, and ovarian cancers. Overexpression of GnT-III significantly inhibits alpha2,3-sialylation but not alpha2,6-sialylation via post-transcriptional mechanisms. GnT-III plays an anti-migratory role in tumor cells without or with a low level of alpha2,6-linked sialic acids but not in those alpha2,6-hypersialylated)
Source tissue: glioma cell; HEK-293T cell; HeLa-S3 cell; hepatoma cell; MDA-MB-231 cell; ovarian cancer cell
Variants: overexpression of GnT-III significantly inhibits alpha2,3-sialylation but not alpha2,6-sialylation. The migratory ability of cells, HeLa-S3, CHO-K1 and Pro-5, without or with a low level of alpha2,6-sialylation is consistently suppressed after overexpression of GnT-III, while in alpha2,6-hypersialylated MDA-MB-231 and MKN-45 cells little effects are observed. Phenotypes, detailed overview
Cloning: enzyme overexpression in HeLa-S3, CHO-K1, Pro-5, and MDA-MB-231 cells using vector CSIV-TRE-RfA-CMV-KT, cloning in HEK-293T cells
Names used: GnT-III; N-acetylglucosaminyltransferase III

Link-Lenczowski, P.; Bubka, M.; Balog, C.I.A.; Koeleman, C.A.M.; Butters, T.D.; Wuhrer, M.; Litynska, A. The glycomic effect of N-acetylglucosaminyltransferase III overexpression in metastatic melanoma cells. GnT-III modifies highly branched N-glycans (2018), Glycoconj. J., 35, 217-231 .
Organisms: Homo sapiens
Protein: MGAT3 (Q09327)
Natural substrates and products: UDP-N-acetyl-alpha-D-glucosamine + beta-D-GlcNAc-(1->2)-alpha-D-Man-(1->3)-[beta-D-GlcNAc-(1->2)-alpha-D-Man-(1->6)]-beta-D-Man-(1->4)-beta-D-GlcNAc-(1->4)-beta-D-GlcNAc-N-Asn-[protein] -> UDP + beta-D-GlcNAc-(1->2)-alpha-D-Man-(1->3)-[beta-D-GlcNAc-(1->2)-alpha-D-Man-(1->6)]-[beta-D-GlcNAc-(1->4)]-beta-D-Man-(1->4)-beta-D-GlcNAc-(1->4)-beta-D-GlcNAc-N-Asn-[protein]
Function: malfunction (detailed glycomic analysis of the effect of GnT-III overexpression in WM266-4-GnT-III metastatic melanoma cells, overview. Overexpression of GnT-III in melanoma leads to modification of a broad range of N-glycan types by the introduction of the bisecting GlcNAc residue with highly branched complex structures among them. The presence of these unusual complex N-glycans results in stronger interactions of cellular glycoproteins with the PHA-L. Elevated activity of GnT-III in cancer cells does not necessarily lead to a total abrogation of the formation of highly branched glycans. The modification of pre-existing N-glycans by the introduction of bisecting GlcNAc can modulate their capacity to interact with carbohydrate-binding proteins such as plant lectins); usage of MALDI-TOF and ESIion-trap-MS/MS together with HILIC-HPLC of 2-AA labeled N-glycans to study the N-glycome of membrane-attached and secreted proteins. Characterization of N-glycan epitopes on membrane and secreted proteins using plant lectins, several plant lectins are used in lectin blot assay, overview; physiological function (N-acetylglucosaminyltransferase III (GnT-III) is known to catalyze N-glycan bisection and thereby modulate the formation of highly branched complex structures within the Golgi apparatus. While active, it inhibits the action of other GlcNAc transferases such as GnT-IVand GnT-V. Moreover, GnT-III is considered an inhibitor of the metastatic potential of cancer cells both in vitro and in vivo)
Localisation: Golgi apparatus
Source tissue: carcinoma cell; melanoma cell
Variants: WM-266-4-GnT-III human metastatic melanoma cells stably overexpress the MGAT3 gene together with mock control cells WM-266-4-pIRESneo
Cloning: gene MGAT3, stable overexpression of the enzyme in WM-266-4-GnT-III human metastatic melanoma cells
Names used: GnT-III; MGAT3; N-acetylglucosaminyltransferase III

Allam, H.; Johnson, B.P.; Zhang, M.; Lu, Z.; Cannon, M.J.; Abbott, K.L. The glycosyltransferase GnT-III activates Notch signaling and drives stem cell expansion to promote the growth and invasion of ovarian cancer (2017), J. Biol. Chem., 292, 16351-16359 .
Organisms: Homo sapiens
Protein: MGAT3 (Q09327)
Natural substrates and products: UDP-N-acetyl-alpha-D-glucosamine + beta-D-GlcNAc-(1->2)-alpha-D-Man-(1->3)-[beta-D-GlcNAc-(1->2)-alpha-D-Man-(1->6)]-beta-D-Man-(1->4)-beta-D-GlcNAc-(1->4)-beta-D-GlcNAc-N-Asn-[Notch receptor] -> UDP + beta-D-GlcNAc-(1->2)-alpha-D-Man-(1->3)-[beta-D-GlcNAc-(1->2)-alpha-D-Man-(1->6)]-[beta-D-GlcNAc-(1->4)]-beta-D-Man-(1->4)-beta-D-GlcNAc-(1->4)-beta-D-GlcNAc-N-Asn-[Notch receptor]; UDP-N-acetyl-alpha-D-glucosamine + beta-D-GlcNAc-(1->2)-alpha-D-Man-(1->3)-[beta-D-GlcNAc-(1->2)-alpha-D-Man-(1->6)]-beta-D-Man-(1->4)-beta-D-GlcNAc-(1->4)-beta-D-GlcNAc-N-Asn-[protein] -> UDP + beta-D-GlcNAc-(1->2)-alpha-D-Man-(1->3)-[beta-D-GlcNAc-(1->2)-alpha-D-Man-(1->6)]-[beta-D-GlcNAc-(1->4)]-beta-D-Man-(1->4)-beta-D-GlcNAc-(1->4)-beta-D-GlcNAc-N-Asn-[protein]
Function: malfunction (suppression of GnT-III in epithelial ovarian carcinoma (EOC) cell lines and primary tumor-derived cells results in an inhibition of Notch signaling that is more potent than pharmacologic blockage of Notch activation via gamma-secretase inhibition. The inhibition results from the redirection of the Notch receptor to the lysosome, a distinct mechanism); physiological function (glycosyltransferase GnT-III activates Notch signaling and drives stem cell expansion to promote the growth and invasion of ovarian cancer. Glycosylation mediated by GnT-III increases Notch receptor levels and activity. GnT-III expression controls the expansion of side-population cells, also known as cancer stem cells, GnT-III expression regulates the levels and activation of the heavily glycosylated Notch receptor involved in normal and malignant development. The gene Mgat3 encoding the glycosyltransferase GnT-III is elevated in epithelial ovarian carcinomas (EOCs) and leads to the production of abnormal truncated N-linked glycan structures instead of the typical bisected forms, role for bisecting glycosylation in the control of Notch transport, overview. GnT-III expression maintains the side-population and promotes spheroid formation in ovarian cancer cells)
Source tissue: cancer stem cell; quantitative real-time PCR enzyme expression analysis; ovary; ovary cancer cell (GnT-III expression significantly increases ovarian cancer growth and metastasis and increases the expansion of the ovarian cancer stem cell (CSC) population)
Variants: gene mgat3 suppression via shRNA. A significant increase in ovarian masses and metastasis in control shRNA cells compared with GnT-III shRNA cells is observed. Control cell tumors are more invasive following i.p. injections in NOD/SCID mice or human carcinoma samples, whereas GnT-III shRNA tumors are less vascularized and never invade surrounding tissues
Cloning: gene MGAT3, quantitative real-time PCR enzyme expression analysis
Application: diagnostics (GnT-III expression levels are elevated in high-grade serous ovarian carcinoma tissues and correlate with reduced survival); medicine (therapeutic potential of inhibiting GnT-III as a treatment for controlling epithelial ovarian carcinoma (EOC) growth and recurrence)
Names used: GnT-III; MGAT3